4-[(1R,2R,4aS,5S,8aR)-2-[(2R,3R,5E,7E)-3-ethyl-2-hydroxy-5,7-dimethylnona-5,7-dien-1-yl]-5-hydroxy-1-methyl-1,2,4a,5,6,7,8,8a-octahydronaphthalene-1-carbonyl]-2-methylidene-5-oxo-2,5-dihydro-1H-pyrrol-3-olate (cpd38998) in ModelSEED biochemistry

formula C30H42NO5, charge -1; SMILES C=C1NC(=O)C(C(=O)[C@@]2(C)[C@@H]3CCC[C@H](O)[C@H]3C=C[C@H]2C[C@@H](O)[C@H](CC)C/C(C)=C/C(C)=C/C)=C1[O-]; InChIKey WAHHOBXSQMNWES-RPKBUXNYSA-M

ChEBI 155855

Formed in:
- 4-[(2E,7S,8E,10E,13R,14R,16E,18E)-14-ethyl-7,13-dihydroxy-2,16,18-trimethylicosa-2,8,10,16,18-pentaenoyl]-2-methylidene-5-oxo-2,5-dihydro-1H-pyrrol-3-olate => 4-[(1R,2R,4aS,5S,8aR)-2-[(2R,3R,5E,7E)-3-ethyl-2-hydroxy-5,7-dimethylnona-5,7-dien-1-yl]-5-hydroxy-1-methyl-1,2,4a,5,6,7,8,8a-octahydronaphthalene-1-carbonyl]-2-methylidene-5-oxo-2,5-dihydro-1H-pyrrol-3-olate (rxn55694)
Consumed in:
- 4-[(1R,2R,4aS,5S,8aR)-2-[(2R,3R,5E,7E)-3-ethyl-2-hydroxy-5,7-dimethylnona-5,7-dien-1-yl]-5-hydroxy-1-methyl-1,2,4a,5,6,7,8,8a-octahydronaphthalene-1-carbonyl]-2-methylidene-5-oxo-2,5-dihydro-1H-pyrrol-3-olate <=> (1S,3R,6R,8R,9R,11R,14S,15S,19R,20R)-8-ethyl-9,15-dihydroxy-3,4,6,20-tetramethyl-21,23-dioxo-24-azapentacyclo[20.2.1.0(1,6).0(11,20).0(14,19)]pentacosa-4,12,22(25)-trien-25-olate (rxn55695)